A compound

Properties:
Formula: C15H16O2
Exact mass: 228.1150
Mol weight: 228.29

Name of this compound: Mansonone C
KEGG compound C10371
Also called: 3,8-Dimethyl-5-isopropyl-1,2-naphthalenedione

Cross-references:
CAS: 5574-34-5
PubChem: 12557
KNApSAcK: C00002840
NIKKAJI: J13.432E
